EPHA2 forward signaling
Signed pathway graph from NCI-PID. Organism: Homo sapiens.

CBL promotes (+) proteasomal ubiquitin-dependent protein catabolic process (process)
INPPL1 activates or gives rise to (+) PI-3-4-P2
PI-4-5-P2 activates or gives rise to (+) PI-3-4-5-P3
S1P activates or gives rise to (+) RAC1/GDP
Ephrin A1/EPHA2 is a complex of cell-cell signaling, EPHA2, EFNA1, Ephrin A1/EPHA2
Ephrin A1/EPHA2 activates or gives rise to (+) RAC1/GDP; RhoA/GTP; FAK; p130 Cas
Ephrin A1/EPHA2 promotes (+) endocytosis (process); proteasomal ubiquitin-dependent protein catabolic process (process)
Ephrin A1/EPHA2/LMW-PTP is a complex of ACP1, Ephrin A1/EPHA2
Ephrin A1/EPHA2/LMW-PTP activates or gives rise to (+) p190RhoGAP
p190RhoGAP activates or gives rise to (+) RhoA/GDP
p130 Cas promotes (+) substrate adhesion-dependent cell spreading (process)
Ephrin A1/EPHA2/PI3K is a complex of PI3K, Ephrin A1/EPHA2
Ephrin A1/EPHA2/PI3K activates or gives rise to (+) PI-3-4-5-P3
PI-3-4-5-P3 activates or gives rise to (+) PAK1; PI-3-4-P2
Ephrin A1/EPHA2/VAV2-VAV3 is a complex of VAV2-VAV3, Ephrin A1/EPHA2
Ephrin A1/EPHA2/VAV2-VAV3 activates or gives rise to (+) PAK1
Ephrin A1/EPHA2/VAV2-VAV3 promotes (+) angiogenesis (process)
Ephrin A1/EPHA2/Src is a complex of SRC, Ephrin A1/EPHA2
Ephrin A1/EPHA2/Src suppresses (-) cell-cell adhesion (process)
Ephrin A1/EPHA2/Tiam1 is a complex of TIAM1, Ephrin A1/EPHA2
Ephrin A1/EPHA2/Tiam1 activates or gives rise to (+) PAK1
Ephrin A1/EPHA2/p52 SHC is a complex of p52 SHC, Ephrin A1/EPHA2
Ephrin A1/EPHA2/p52 SHC/GRB2 is a complex of GRB2, Ephrin A1/EPHA2/p52 SHC
Ephrin A1/EPHA2/p52 SHC/GRB2 promotes (+) MAPKKK cascade (process)
protein tyrosine phosphatase activity activates or gives rise to (+) FAK
FAK promotes (+) substrate adhesion-dependent cell spreading (process)
FAK suppresses (-) cell adhesion mediated by integrin (process)
RhoA/GDP activates or gives rise to (+) GDP; RhoA/GTP
RhoA/GTP activates or gives rise to (+) RhoA/GDP
RhoA/GTP promotes (+) substrate adhesion-dependent cell spreading (process)
RhoA/GTP suppresses (-) cell-cell adhesion (process)
PAK1 activates or gives rise to (+) PAK1; GTP; RAC1/GDP
PAK1 promotes (+) endocytosis (process); endothelial cell migration (process); neuron projection morphogenesis (process)
PAK1 suppresses (-) substrate adhesion-dependent cell spreading (process)
GTP activates or gives rise to (+) PAK1; GDP; RhoA/GTP
GDP activates or gives rise to (+) GTP; RAC1/GDP
RAC1/GDP activates or gives rise to (+) GDP; PAK1
RAC1/GDP inhibits (-) PAK1

Genes (12): ACP1, ARHGAP35, CBL, EFNA1, EPHA2, GRB2, INPPL1, PAK1, PTK2, RAC1, SRC, TIAM1